Equation: a 2'-deoxyribonucleoside 5'-triphosphate + H2O = a 2'-deoxyribonucleoside 5'-phosphate + diphosphate + H(+)
Left side:
- a 2'-deoxyribonucleoside 5'-triphosphate [2'-deoxyribonucleoside 5'-triphosphate(4−)]: CHEBI:61560; formula C5H8O12P3R, charge -4; SMILES *[C@H]1C[C@H](O)[C@@H](COP(=O)([O-])OP(=O)([O-])OP(=O)([O-])[O-])O1
- H2O [water]: CHEBI:15377; formula H2O, charge 0; SMILES O
Right side:
- a 2'-deoxyribonucleoside 5'-phosphate [2'-deoxynucleoside 5'-monophosphate(2−)]: CHEBI:65317; formula C5H8O6PR, charge -2; SMILES *[C@H]1C[C@H](O)[C@@H](COP(=O)([O-])[O-])O1
- diphosphate [diphosphate(3−)]: CHEBI:33019; formula HO7P2, charge -3; SMILES O=P([O-])([O-])OP(=O)([O-])O
- H(+) [hydron]: CHEBI:15378; formula H, charge 1; SMILES [H+]
Reaction SMILES (left to right): *[C@H]1C[C@H](O)[C@@H](COP(=O)([O-])OP(=O)([O-])OP(=O)([O-])[O-])O1.[H]O[H]>>*[C@H]1C[C@H](O)[C@@H](COP(=O)([O-])[O-])O1.O=P([O-])([O-])OP(=O)([O-])O.[H+]
Status: approved, chemically balanced.
General form of 6 reaction(s):
- dUTP + H2O = dUMP + diphosphate + H(+) (RHEA:10248)
- dCTP + H2O = dCMP + diphosphate + H(+) (RHEA:22636)
- dATP + H2O = dAMP + diphosphate + H(+) (RHEA:28334)
- dITP + H2O = dIMP + diphosphate + H(+) (RHEA:28342)
- dGTP + H2O = dGMP + diphosphate + H(+) (RHEA:28362)
- dTTP + H2O = dTMP + diphosphate + H(+) (RHEA:28534)

Enzymes curated in Swiss-Prot (184 proteins, 181 organisms):
- Escherichia coli (strain K12): nudI (P52006; experimental; PMID:16766526)
- Homo sapiens (Human): NUDT15 (Q9NV35; experimental; PMID:26238318)
- Mus musculus (Mouse): Nudt15 (Q8BG93; experimental; PMID:12767940)
- Thermotoga maritima (strain ATCC 43589 / DSM 3109 / JCM 10099 / NBRC 100826 / MSB8): mazG (Q9X015; experimental; PMID:12657645)
- Acaryochloris marina (strain MBIC 11017): AM1_1059 (B0C1T2; by sequence model)
- Acinetobacter baylyi (strain ATCC 33305 / BD413 / ADP1): ACIAD1930 (Q6FB05; by sequence model)
- Agrobacterium fabrum (strain C58 / ATCC 33970) (Agrobacterium tumefaciens (strain C58)): maf2 (Q8UJC6; by sequence model)
- Anaplasma marginale (strain Florida): AMF_588 (B9KIX1; by sequence model)
- Anaplasma marginale (strain St. Maries): AM793 (Q5PAF5; by sequence model)
- Anaplasma phagocytophilum (strain HZ): APH_0396 (Q2GKV0; by sequence model)
- Bifidobacterium longum (strain NCC 2705): BL1276 (Q8G4U8; by sequence model)
- Bradyrhizobium diazoefficiens (strain JCM 10833 / BCRC 13528 / IAM 13628 / NBRC 14792 / USDA 110): blr0638 (Q89WP0; by sequence model)
- Campylobacter jejuni (strain RM1221): CJE0614 (Q5HVQ6; by sequence model)
- Campylobacter jejuni subsp. doylei (strain ATCC BAA-1458 / RM4099 / 269.97): JJD26997_1428 (A7H4N2; by sequence model)
- Campylobacter jejuni subsp. jejuni serotype O:2 (strain ATCC 700819 / NCTC 11168): Cj0507 (Q9PI04; by sequence model)
- Campylobacter jejuni subsp. jejuni serotype O:23/36 (strain 81-176): CJJ81176_0535 (A1VYL9; by sequence model)
- Campylobacter jejuni subsp. jejuni serotype O:6 (strain 81116 / NCTC 11828): C8J_0471 (A8FKT3; by sequence model)
- Caulobacter vibrioides (strain ATCC 19089 / CIP 103742 / CB 15) (Caulobacter crescentus): CC_0002 (Q9AC58; by sequence model)
- Cereibacter sphaeroides (strain ATCC 17023 / DSM 158 / JCM 6121 / CCUG 31486 / LMG 2827 / NBRC 12203 / NCIMB 8253 / ATH 2.4.1.) (Rhodobacter sphaeroides): RHOS4_28460 (Q3IYH0; by sequence model)
- Chlamydia muridarum (strain MoPn / Nigg): TC_0628 (Q9PK45; by sequence model)
- Chlamydia pneumoniae (Chlamydophila pneumoniae): CPn_0022 (Q9Z9F9; by sequence model)
- Corynebacterium aurimucosum (strain ATCC 700975 / DSM 44827 / CIP 107346 / CN-1) (Corynebacterium nigricans): cauri_0560 (C3PEA3; by sequence model)
- Corynebacterium diphtheriae (strain ATCC 700971 / NCTC 13129 / Biotype gravis): DIP0654 (Q6NIW2; by sequence model)
- Corynebacterium efficiens (strain DSM 44549 / YS-314 / AJ 12310 / JCM 11189 / NBRC 100395): CE0735 (Q8FRM5; by sequence model)
- Corynebacterium glutamicum (strain ATCC 13032 / DSM 20300 / JCM 1318 / BCRC 11384 / CCUG 27702 / LMG 3730 / NBRC 12168 / NCIMB 10025 / NRRL B-2784 / 534): Cgl0705 (Q8NSH0; by sequence model)
- Corynebacterium glutamicum (strain R): cgR_0825 (A4QC50; by sequence model)
- Corynebacterium jeikeium (strain K411): jk1664 (Q4JTL6; by sequence model)
- Cutibacterium acnes (strain DSM 16379 / KPA171202) (Propionibacterium acnes): PPA1709 (Q6A725; by sequence model)
- Cyanothece sp. (strain PCC 7425 / ATCC 29141): Cyan7425_4892 (B8HN65; by sequence model)
- Desulforudis audaxviator (strain MP104C): Daud_1468 (B1I4S1; by sequence model)
- Dictyostelium discoideum (Social amoeba): DDB_G0267852 (Q55G28; curator inference)
- Ehrlichia canis (strain Jake): Ecaj_0518 (Q3YRV1; by sequence model)
- Ehrlichia chaffeensis (strain ATCC CRL-10679 / Arkansas): ECH_0512 (Q2GGV6; by sequence model)
- Ehrlichia ruminantium (strain Gardel): ERGA_CDS_05250 (Q5FGZ7; by sequence model)
- Ehrlichia ruminantium (strain Welgevonden): Erum5100 (Q5HB21; by sequence model)
- Ehrlichia sennetsu (strain ATCC VR-367 / Miyayama) (Neorickettsia sennetsu): NSE_0881 (Q2GCP9; by sequence model)
- Enterobacter sp. (strain 638): nudI (A4WDK7; by sequence model)
- Escherichia coli (strain 55989 / EAEC): nudI (B7LAR6; by sequence model)
- Escherichia coli (strain ATCC 8739 / DSM 1576 / NBRC 3972 / NCIMB 8545 / WDCM 00012 / Crooks): nudI (B1IXT6; by sequence model)
- Escherichia coli (strain K12 / DH10B): nudI (B1X8W4; by sequence model)
- Escherichia coli (strain K12 / MC4100 / BW2952): nudI (C4ZU93; by sequence model)
- Escherichia coli (strain SE11): nudI (B6I7J4; by sequence model)
- Escherichia coli (strain SMS-3-5 / SECEC): nudI (B1LLK5; by sequence model)
- Escherichia coli (strain UTI89 / UPEC): nudI (Q1R9G4; by sequence model)
- Escherichia coli O127:H6 (strain E2348/69 / EPEC): nudI (B7UFR3; by sequence model)
- Escherichia coli O139:H28 (strain E24377A / ETEC): nudI (A7ZP69; by sequence model)
- Escherichia coli O157:H7: nudI (Q8XE00; by sequence model)
- Escherichia coli O17:K52:H18 (strain UMN026 / ExPEC): nudI (B7N5L6; by sequence model)
- Escherichia coli O1:K1 / APEC: nudI (A1ADA3; by sequence model)
- Escherichia coli O45:K1 (strain S88 / ExPEC): nudI (B7MG18; by sequence model)
- Escherichia coli O6:H1 (strain CFT073 / ATCC 700928 / UPEC): nudI (Q8FFM5; by sequence model)
- Escherichia coli O6:K15:H31 (strain 536 / UPEC): nudI (Q0TFJ1; by sequence model)
- Escherichia coli O7:K1 (strain IAI39 / ExPEC): nudI (B7NN72; by sequence model)
- Escherichia coli O8 (strain IAI1): nudI (B7M5T3; by sequence model)
- Escherichia coli O81 (strain ED1a): nudI (B7MXT2; by sequence model)
- Escherichia coli O9:H4 (strain HS): nudI (A8A2B8; by sequence model)
- Escherichia fergusonii (strain ATCC 35469 / DSM 13698 / CCUG 18766 / IAM 14443 / JCM 21226 / LMG 7866 / NBRC 102419 / NCTC 12128 / CDC 0568-73): nudI (B7LM80; by sequence model)
- Gloeothece citriformis (strain PCC 7424) (Cyanothece sp. (strain PCC 7424)): PCC7424_1128 (B7KJY0; by sequence model)
- Gluconobacter oxydans (strain 621H) (Gluconobacter suboxydans): GOX1038 (Q5FS37; by sequence model)
- Granulibacter bethesdensis (strain ATCC BAA-1260 / CGDNIH1): GbCGDNIH1_0004 (Q0BWA0; by sequence model)
- Haemophilus ducreyi (strain 35000HP / ATCC 700724): HD_1805 (Q7VKR7; by sequence model)
- Helicobacter pylori (strain ATCC 700392 / 26695) (Campylobacter pylori): HP_1240 (O25838; by sequence model)
- Helicobacter pylori (strain DSM 105292 / G27): HPG27_1184 (B5Z8N5; by sequence model)
- Helicobacter pylori (strain HPAG1): HPAG1_1182 (Q1CS23; by sequence model)
- Helicobacter pylori (strain J99 / ATCC 700824) (Campylobacter pylori J99): jhp_1161 (Q9ZJY6; by sequence model)
- Helicobacter pylori (strain P12): HPP12_1206 (B6JN80; by sequence model)
- Helicobacter pylori (strain Shi470): HPSH_06415 (B2UV03; by sequence model)
- Hyphomonas neptunium (strain ATCC 15444): HNE_0002 (Q0C6A7; by sequence model)
- Jannaschia sp. (strain CCS1): Jann_2870 (Q28NC5; by sequence model); Jann_0197 (Q28VZ8; by sequence model)
- Klebsiella pneumoniae subsp. pneumoniae (strain ATCC 700721 / MGH 78578): nudI (A6TBV3; by sequence model)
- Klebsiella variicola (strain 342) (Klebsiella pneumoniae): nudI (B5XNX5; by sequence model)
- Legionella pneumophila (strain Corby): LPC_1522 (A5IDM1; by sequence model)
- Legionella pneumophila (strain Lens): lpl2014 (Q5WV03; by sequence model)
- Legionella pneumophila (strain Paris): lpp2019 (Q5X3L5; by sequence model)
- Legionella pneumophila subsp. pneumophila (strain Philadelphia 1 / ATCC 33152 / DSM 7513): lpg2036 (Q5ZTX2; by sequence model)
- Leifsonia xyli subsp. xyli (strain CTCB07): Lxx04750 (Q6AGN3; by sequence model)
- Maricaulis maris (strain MCS10) (Caulobacter maris): Mmar10_2975 (Q0AKD7; by sequence model)
- Microcystis aeruginosa (strain NIES-843 / IAM M-2473): MAE_24240 (B0JH94; by sequence model)
- Mycobacterium bovis (strain ATCC BAA-935 / AF2122/97): BQ2027_MB3310 (Q7TWT7; by sequence model)
- Mycobacterium bovis (strain BCG / Pasteur 1173P2): BCG_3311 (A1KNT4; by sequence model)
- Mycobacterium bovis (strain BCG / Tokyo 172 / ATCC 35737 / TMC 1019): JTY_3307 (C1AH56; by sequence model)
- Mycobacterium leprae (strain Br4923): MLBr00729 (B8ZUX8; by sequence model)
- Mycobacterium leprae (strain TN): ML0729 (Q49670; by sequence model)
- Mycobacterium marinum (strain ATCC BAA-535 / M): MMAR_1254 (B2HEK5; by sequence model)
- Mycobacterium sp. (strain JLS): Mjls_1328 (A3PW53; by sequence model)
- Mycobacterium sp. (strain KMS): Mkms_1309 (A1UCG3; by sequence model)
- Mycobacterium sp. (strain MCS): Mmcs_1292 (Q1BCI0; by sequence model)
- Mycobacterium tuberculosis (strain ATCC 25177 / H37Ra): MRA_3323 (A5U7V6; by sequence model)
- Mycobacterium tuberculosis (strain ATCC 25618 / H37Rv): Rv3282 (P9WK27; by sequence model)
- Mycobacterium tuberculosis (strain CDC 1551 / Oshkosh): MT3381 (P9WK26; by sequence model)
- Mycobacterium ulcerans (strain Agy99): MUL_2634 (A0PRJ3; by sequence model)
- Mycolicibacterium gilvum (strain PYR-GCK) (Mycobacterium gilvum (strain PYR-GCK)): Mflv_4776 (A4TF31; by sequence model)
- Mycolicibacterium paratuberculosis (strain ATCC BAA-968 / K-10) (Mycobacterium paratuberculosis): MAP_3401 (Q73UG7; by sequence model)
- Mycolicibacterium smegmatis (strain ATCC 700084 / mc(2)155) (Mycobacterium smegmatis): MSMEG_1811 (A0QTE5; by sequence model)
- Mycolicibacterium vanbaalenii (strain DSM 7251 / JCM 13017 / BCRC 16820 / KCTC 9966 / NRRL B-24157 / PYR-1) (Mycobacterium vanbaalenii): Mvan_1674 (A1T5Q3; by sequence model)
- Myxococcus xanthus (strain DK1622): MXAN_1986 (Q1DAV2; by sequence model)
- Nitratiruptor sp. (strain SB155-2): NIS_1525 (A6Q573; by sequence model)
- Nitrobacter hamburgensis (strain DSM 10229 / NCIMB 13809 / X14): Nham_0113 (Q1QRY3; by sequence model)
- Nitrobacter winogradskyi (strain ATCC 25391 / DSM 10237 / CIP 104748 / NCIMB 11846 / Nb-255): Nwi_0103 (Q3SWH0; by sequence model)
- Nocardia farcinica (strain IFM 10152): NFA_9920 (Q5Z154; by sequence model)
- Nostoc punctiforme (strain ATCC 29133 / PCC 73102): Npun_F5518 (B2J6P8; by sequence model)
- Nostoc sp. (strain PCC 7120 / SAG 25.82 / UTEX 2576): all3075 (P58632; by sequence model)
- Novosphingobium aromaticivorans (strain ATCC 700278 / DSM 12444 / CCUG 56034 / CIP 105152 / NBRC 16084 / F199): Saro_0116 (Q2GC58; by sequence model)
- Orientia tsutsugamushi (strain Boryong) (Rickettsia tsutsugamushi): OTBS_0250 (A5CCC1; by sequence model)
- Paramagnetospirillum magneticum (strain ATCC 700264 / AMB-1) (Magnetospirillum magneticum): amb4548 (Q2VYH3; by sequence model)
- Parasynechococcus marenigrum (strain WH8102): SYNW1702 (Q7U5K1; by sequence model)
- Pelagibacter ubique (strain HTCC1062): SAR11_0342 (Q4FNS4; by sequence model)
- Prochlorococcus marinus (strain AS9601): A9601_13361 (A2BS59; by sequence model)
- Prochlorococcus marinus (strain MIT 9215): P9215_13651 (A8G5U9; by sequence model)
- Prochlorococcus marinus (strain MIT 9301): P9301_13511 (A3PDZ9; by sequence model)
- Prochlorococcus marinus (strain MIT 9303): P9303_08381 (A2C7X9; by sequence model)
- Prochlorococcus marinus (strain MIT 9312): PMT9312_1258 (Q319X8; by sequence model)
- Prochlorococcus marinus (strain MIT 9313): PMT_1181 (Q7V6H8; by sequence model)
- Prochlorococcus marinus (strain NATL1A): NATL1_16091 (A2C3V6; by sequence model)
- Prochlorococcus marinus (strain NATL2A): PMN2A_0769 (Q46JR8; by sequence model)
- Prochlorococcus marinus (strain SARG / CCMP1375 / SS120): maf (Q7VB43; by sequence model)
- Prochlorococcus marinus subsp. pastoris (strain CCMP1986 / NIES-2087 / MED4): PMM1159 (Q7V0U3; by sequence model)
- Rhodococcus erythropolis (strain PR4 / NBRC 100887): RER_21290 (C0ZWV2; by sequence model)
- Rhodococcus jostii (strain RHA1): RHA1_ro06290 (Q0S319; by sequence model)
- Rhodococcus opacus (strain B4): ROP_63540 (C1B1A6; by sequence model)
- Rhodopseudomonas palustris (strain ATCC BAA-98 / CGA009): RPA0299 (Q6ND10; by sequence model)
- Rhodopseudomonas palustris (strain BisB18): RPC_0295 (Q21CL6; by sequence model)
- Rhodopseudomonas palustris (strain BisB5): RPD_0425 (Q13E26; by sequence model)
- Rhodopseudomonas palustris (strain HaA2): RPB_0396 (Q2J353; by sequence model)
- Rhodospirillum rubrum (strain ATCC 11170 / ATH 1.1.1 / DSM 467 / LMG 4362 / NCIMB 8255 / S1): Rru_A3614 (Q2RN87; by sequence model)
- Rickettsia africae (strain ESF-5): RAF_ORF1157 (C3PLU6; by sequence model)
- Rickettsia akari (strain Hartford): A1C_06305 (A8GQ13; by sequence model)
- Rickettsia bellii (strain OSU 85-389): A1I_07195 (A8GXY9; by sequence model)
- Rickettsia bellii (strain RML369-C): RBE_0143 (Q1RK90; by sequence model)
- Rickettsia canadensis (strain McKiel): A1E_05240 (A8F031; by sequence model)
- Rickettsia conorii (strain ATCC VR-613 / Malish 7): RC1266 (Q92G57; by sequence model)
- Rickettsia felis (strain ATCC VR-1525 / URRWXCal2) (Rickettsia azadi): RF_1293 (Q4UJZ5; by sequence model)
- Rickettsia peacockii (strain Rustic): RPR_05215 (C4K258; by sequence model)
- Rickettsia prowazekii (strain Madrid E): RP815 (Q9ZCE2; by sequence model)
- Rickettsia rickettsii (strain Iowa): RrIowa_1484 (B0BVE4; by sequence model)
- Rickettsia rickettsii (strain Sheila Smith): A1G_06950 (A8GTV6; by sequence model)
- Rickettsia typhi (strain ATCC VR-144 / Wilmington): RT0803 (Q68VT4; by sequence model)
- Rippkaea orientalis (strain PCC 8801 / RF-1) (Cyanothece sp. (strain PCC 8801)): PCC8801_2532 (B7K400; by sequence model)
- Roseobacter denitrificans (strain ATCC 33942 / OCh 114) (Erythrobacter sp. (strain OCh 114)) (Roseobacter denitrificans): RD1_0437 (Q16CZ1; by sequence model)
- Ruegeria pomeroyi (strain ATCC 700808 / DSM 15171 / DSS-3) (Silicibacter pomeroyi): SPO3892 (Q5LLN0; by sequence model)
- Ruegeria sp. (strain TM1040) (Silicibacter sp.): TM1040_2861 (Q1GCM3; by sequence model)
- Saccharomyces cerevisiae (strain ATCC 204508 / S288c) (Baker's yeast): NPP1 (P25353; curator inference); NPP2 (P39997; curator inference)
- Saccharopolyspora erythraea (strain ATCC 11635 / DSM 40517 / JCM 4748 / NBRC 13426 / NCIMB 8594 / NRRL 2338): SACE_6507 (A4FNQ1; by sequence model)
- Salinispora tropica (strain ATCC BAA-916 / DSM 44818 / JCM 13857 / NBRC 105044 / CNB-440): Strop_0851 (A4X378; by sequence model)
- Salmonella agona (strain SL483): nudI (B5EZH4; by sequence model)
- Salmonella arizonae (strain ATCC BAA-731 / CDC346-86 / RSK2980): nudI (A9MJC8; by sequence model)
- Salmonella choleraesuis (strain SC-B67): nudI (Q57M59; by sequence model)
- Salmonella dublin (strain CT_02021853): nudI (B5FNT5; by sequence model)
- Salmonella enteritidis PT4 (strain P125109): nudI (B5R268; by sequence model)
- Salmonella gallinarum (strain 287/91 / NCTC 13346): nudI (B5RCC0; by sequence model)
- Salmonella heidelberg (strain SL476): nudI (B4TBG2; by sequence model)
- Salmonella newport (strain SL254): nudI (B4SYW7; by sequence model)
- Salmonella paratyphi A (strain AKU_12601): nudI (B5BCQ0; by sequence model)
- Salmonella paratyphi A (strain ATCC 9150 / SARB42): nudI (Q5PC77; by sequence model)
- Salmonella paratyphi B (strain ATCC BAA-1250 / SPB7): nudI (A9N5B7; by sequence model)
- Salmonella paratyphi C (strain RKS4594): nudI (C0Q073; by sequence model)
- Salmonella schwarzengrund (strain CVM19633): nudI (B4TPH8; by sequence model)
- Salmonella typhi: nudI (Q8Z544; by sequence model)
- Salmonella typhimurium (strain LT2 / SGSC1412 / ATCC 700720): nudI (Q8ZNF5; by sequence model)
- Shigella flexneri: yhdE (Q83JE1; by sequence model); nudI (Q83KB9; by sequence model)
- Shigella flexneri serotype 5b (strain 8401): nudI (Q0T2N2; by sequence model)
- Shigella sonnei (strain Ss046): nudI (Q3YZV5; by sequence model)
- Sphingopyxis alaskensis (strain DSM 13593 / LMG 18877 / RB2256) (Sphingomonas alaskensis): Sala_2841 (Q1GP76; by sequence model)
- Streptomyces avermitilis (strain ATCC 31267 / DSM 46492 / JCM 5070 / NBRC 14893 / NCIMB 12804 / NRRL 8165 / MA-4680): SAV_3335 (Q82I23; by sequence model)
- Streptomyces coelicolor (strain ATCC BAA-471 / A3(2) / M145): SCO4923 (Q9EWV6; by sequence model)
- Synechococcus elongatus (strain ATCC 33912 / PCC 7942 / FACHB-805) (Anacystis nidulans R2): Synpcc7942_0209 (Q31RS8; by sequence model)
- Synechococcus sp. (strain ATCC 27144 / PCC 6301 / SAUG 1402/1) (Anacystis nidulans): syc1303_d (Q5N2H7; by sequence model)
- Synechococcus sp. (strain CC9311): sync_0895 (Q0IBR4; by sequence model)
- Synechococcus sp. (strain CC9605): Syncc9605_0768 (Q3ALJ5; by sequence model)
- Synechococcus sp. (strain CC9902): Syncc9902_1594 (Q3AWW1; by sequence model)
- Synechococcus sp. (strain JA-2-3B'a(2-13)) (Cyanobacteria bacterium Yellowstone B-Prime): CYB_0709 (Q2JNH4; by sequence model)
- Synechococcus sp. (strain JA-3-3Ab) (Cyanobacteria bacterium Yellowstone A-Prime): CYA_0360 (Q2JXB4; by sequence model)
- Synechococcus sp. (strain WH7803): SynWH7803_1656 (A5GMB7; by sequence model)
- Synechocystis sp. (strain ATCC 27184 / PCC 6803 / Kazusa): sll0905 (P74331; by sequence model)
- Thermosynechococcus vestitus (strain NIES-2133 / IAM M-273 / BP-1): tlr1302 (Q8DJC5; by sequence model)
- Trichodesmium erythraeum (strain IMS101): Tery_0163 (Q11A17; by sequence model)
- Trichormus variabilis (strain ATCC 29413 / PCC 7937) (Anabaena variabilis): Ava_0836 (Q3MEX6; by sequence model)
- Xylella fastidiosa (strain 9a5c): XF_1124 (Q9PEA4; by sequence model)
- Xylella fastidiosa (strain M23): XfasM23_0408 (B2I858; by sequence model)
- Xylella fastidiosa (strain Temecula1 / ATCC 700964): PD_0415 (Q87EA3; by sequence model)
- Zymomonas mobilis subsp. mobilis (strain ATCC 31821 / ZM4 / CP4): ZMO0043 (Q5NRI7; by sequence model)

Literature: PMID:12218018

Enzyme classification: EC 3.6.1.9, nucleotide diphosphatase
Gene Ontology function: GO:0047429 nucleoside triphosphate diphosphatase activity
Cross-references: EcoCyc NUCLEOTIDE-PYROPHOSPHATASE-RXN; MetaCyc NUCLEOTIDE-PYROPHOSPHATASE-RXN
Rhea entry RHEA:44644.
